The Ron receptor tyrosine kinase activates c-Abl to promote cell proliferation through tyrosine phosphorylation of PCNA in breast cancer
The Ron receptor tyrosine kinase activates c-Abl to promote cell proliferation through tyrosine phosphorylation of PCNA in breast cancer. Huajun Zhao, et al. Oncogene. ;33(11):1429-1437. PMC4064789, F8

EGFR has been shown to be able to directly phosphorylate PCNA at Y211. The current study demonstrates a new pathway in which stimulation of the Ron receptor induces Y211 phosphorylation through activation of c-Abl which subsequently catalyzes phosphorylation of PCNA at Y211. Given the fact that Ron, EGFR, and c-Abl are important targets in cancer therapy, combined inhibition of phospho-Y211 PCNA may be an efficient approach to enhance sensitivity and help overcome drug resistance.

Text mining of the figure suggests these Homo sapiens genes: EGF, EGFR, PCNA
Text mining of the figure suggests these Mus musculus genes: Egf, Egfr, Pcna
